A KEGG ortholog group

Pathways
Lysosome (map04142)
Apoptosis (map04210)

Name of this ortholog: cathepsin O
KEGG ortholog K01374
Symbol: CTSO
EC: 3.4.22.42

Genes in model organisms
Homo sapiens (human): CTSO
Mus musculus (house mouse): Ctso
Rattus norvegicus (rat): Ctso
Danio rerio (zebrafish): ctso
